CCND1 (Homo sapiens): relations recorded in Comparative Toxicogenomics Database
Gene-to-gene relations here were derived automatically, often by joining two papers through a shared chemical. They need not mean that one gene acts on the other.

CCND1 changes the state of ESR1 [PMID 19477949]; NCOA1 [PMID 19477949]; PTK2 [PMID 16954443]; RB1 [PMID 1826560, 1828392, 1828393, 1828394, 8246996, 8413249 and 21 more]; RPS6KB1 [PMID 24986516]; SHOX2.
CCND1 controls expression of CDKN1B [PMID 16954443]; E2F1 [PMID 16406622]; ESR1 [PMID 19477949]; GSN [PMID 16328721]; KRT18 [PMID 16954443]; TNF.
CCND1 has its expression controlled by ADRA2A [PMID 17680988]; ADRA2B [PMID 17680988]; ADRA2C [PMID 17680988]; AHR [PMID 27312872, 35687267]; AKT1 [PMID 20228224, 20862710]; AOC4P; APEX1 [PMID 23370007]; ATF2 [PMID 7559524, 9990041, 10201372, 10318916, 10500157, 11243864 and 13 more]; ATG4A [PMID 29179951]; BCL3; BCL9 [PMID 31112718]; BMI1 [PMID 35288261]; BRCA1 [PMID 18997820]; CAB39L [PMID 29059232]; CDKN1B [PMID 16954443]; CTNNB1 [PMID 7559524, 9671490, 10201372, 10318916, 10500157, 11243864 and 18 more]; CXCL8 [PMID 22015448, 33396024]; EGF [PMID 24758408]; EGFR [PMID 31773452]; EIF4E [PMID 25923732, 30836163]; EIF4EBP1 [PMID 35048155]; ERBB2 [PMID 25221644, 31773452, 32890875, 33396024]; ESR1 [PMID 7559524, 10201372, 10318916, 10500157, 11243864, 11410592 and 16 more]; ESR2 [PMID 19059307]; FGF2.
CCND1 has its expression controlled by FGFR2 [PMID 31207222]; FOXO1 [PMID 21179458]; FOXO3 [PMID 21179458]; FOXO4 [PMID 21179458]; GADD45A [PMID 26095818]; GJA1 [PMID 28176351]; GLI1 [PMID 25386960]; GSK3B [PMID 20540935, 28720477]; GSN [PMID 21041310]; HBEGF [PMID 31616959]; HIF1A [PMID 34717917]; HIPK1 [PMID 36052886]; HMGA2 [PMID 27071802]; HNRNPA1 [PMID 34822839]; HRAS [PMID 11307925, 20043093]; HRH4 [PMID 22363581]; HSPA1A [PMID 15753396, 20540935]; IGF1; IGF1R [PMID 23094148]; IL6 [PMID 18638462, 22394507]; INS [PMID 11230179]; JUN [PMID 7559524, 8134134, 9710644, 9878062, 10201372, 10318916 and 20 more]; KEAP1 [PMID 22684020]; KLF4 [PMID 18314491]; MAPK1 [PMID 20862710].
CCND1 has its expression controlled by MAPK3 [PMID 20862710]; MAPK8 [PMID 21726611]; MECOM [PMID 35092719]; MEG3 [PMID 32057180]; MET; MIR19A [PMID 29864457]; MIR19B1 [PMID 29864457]; MIR21 [PMID 35304817]; MIR2909 [PMID 23562784]; MIR300 [PMID 31048002]; MIR335 [PMID 36052886]; MIR34A [PMID 30243731]; MIR34C [PMID 24362009]; MIR374A [PMID 31207222]; MIRLET7C [PMID 33982124]; MYC [PMID 25933419]; NAMPT; NFKB2 [PMID 20420878]; NGF [PMID 24244623]; NOG [PMID 27188386]; PDGFB; PIK3CA [PMID 11136977, 20453058]; PKM [PMID 36336208]; PPARA [PMID 19710929]; PTEN.
CCND1 has its expression controlled by SLC1A5 [PMID 33781819]; SSTR2; STAT3 [PMID 7898939, 9874564, 10867011, 11120780, 11404481, 12600988 and 21 more]; SULF1 [PMID 29673857]; SUMO1 [PMID 29242151]; TGFB1; TNF; TNFSF10 [PMID 18226269, 19509267]; TP53 [PMID 17982676]; VIP; WNT1 [PMID 30171970]; ZNF644 [PMID 36052886].
CCND1 has its state changed by ABCB1 [PMID 15112361, 22394507]; ABCG2 [PMID 24015267, 37660740]; ADIPOQ [PMID 9705214, 19081562, 19838210]; AKR1C3 [PMID 9705214, 19010312, 19838210, 20036328]; AQP10 [PMID 10403840, 12084581]; ARG2 [PMID 10403840, 17680661]; BCHE [PMID 10403840, 30080993]; BMP15 [PMID 9705214, 19838210, 22366471]; BMP2 [PMID 9705214, 19838210, 23313114]; BRCA1 [PMID 18997820]; CGA [PMID 9705214, 19501113, 19838210, 20378682, 22451503]; CGB3 [PMID 8263139, 9705214, 18191855, 19368227, 19838210, 20130263 and 3 more]; CGB5 [PMID 8263139, 9705214, 18191855, 19368227, 19838210, 20130263 and 3 more]; CGB8 [PMID 8263139, 9705214, 18191855, 19368227, 19838210, 20130263 and 3 more]; CNR2; COMT [PMID 9705214, 15288375, 19838210]; CXCL12 [PMID 19584281]; CYP19A1 [PMID 9435150, 9705214, 16024248, 16030167, 16054388, 16569475 and 5 more]; CYP1A1 [PMID 9705214, 19838210, 31374317]; CYP2A6 [PMID 10403840, 10616189, 18805435]; CYP2C19 [PMID 9705214, 9714305, 19838210]; DYRK1A [PMID 10766840, 11751903, 15735756, 16103118, 16153639, 16504004 and 22 more]; ESR1 [PMID 9705214, 16061840, 19838210, 24015267, 31689473]; ESRRA [PMID 9705214, 19838210, 20351196]; FGF8 [PMID 9705214, 19838210].
CCND1 has its state changed by FGF9 [PMID 9705214, 19838210, 22798350]; FSHB [PMID 8263139, 9705214, 17028438, 18535249, 19081562, 19501113 and 13 more]; GCLC [PMID 18556457, 20219890, 24015267]; GDF9 [PMID 9705214, 19838210, 22366471]; HSD17B1 [PMID 9705214, 16054388, 18855374, 19838210]; HSD17B12 [PMID 9705214, 16166196, 17280614, 17641292, 19838210]; HSD17B2 [PMID 9705214, 16054388, 19838210]; HSD17B4 [PMID 9705214, 16054388, 19838210]; HSD17B7 [PMID 9705214, 16054388, 19838210]; HSPA1A [PMID 15753396]; IGF1 [PMID 9705214, 17656051, 19081562, 19838210, 21239528, 21315524 and 3 more]; IGF2 [PMID 9705214, 19838210, 24055520]; IL6; LHB [PMID 8263139, 9705214, 19394185, 19838210, 23433069]; MT1A [PMID 22995156, 24015267]; MT2A [PMID 20303360, 21328412, 24015267]; NAMPT [PMID 9705214, 19838210, 23315983]; PRL [PMID 2943108, 9705214, 12650681, 19838210]; SLC11A2 [PMID 12388109, 22562489, 24015267, 28904291]; SLC16A1 [PMID 10403840, 17976262, 19239227]; SLC22A1 [PMID 22394507, 24947867]; SLC22A6 [PMID 11756231, 12388633]; SLC22A9 [PMID 11756231, 12388633]; SLC31A1 [PMID 21592546, 25594011]; SLC39A14 [PMID 24015267, 28904291].
CCND1 has its state changed by SLC39A8 [PMID 18556457, 20219890, 22345571, 24015267, 26102734, 34822840]; SLC47A1 [PMID 24015267, 27871888]; SLC47A2 [PMID 24015267, 27871888]; SLCO1A2 [PMID 22394507, 24947867]; SLCO1B1 [PMID 22394507, 24947867]; SLCO1B3 [PMID 22394507, 24947867]; SLCO2A1 [PMID 22394507, 24947867]; SLCO2B1 [PMID 22394507, 24947867]; SLCO5A1 [PMID 22394507, 24947867]; SOD2 [PMID 10403840, 19917352]; SP1 [PMID 18556457, 20219890]; SULT1E1 [PMID 9705214, 19838210]; TGFB1 [PMID 9705214, 18635743, 19838210]; TNF [PMID 9705214, 16030167, 19838210, 22345571, 24015267]; TRPM7 [PMID 24015267, 32080757]; TRPV5 [PMID 23968883, 24015267]; TRPV6 [PMID 21146870, 23968883, 24015267].
CCND1 is affected by (+)-Tetrandrine [PMID 30123091, 31255635]; (+)-catechin [PMID 16413414]; (+)-schisandrin B [PMID 18161920]; (-)-cotinine [PMID 31678612]; (-)-epigallocatechin 3-gallate [PMID 15142168, 24508477, 32512070]; (20R)-protopanaxadiol [PMID 31805304]; (20S)-ginsenoside Rh2 [PMID 26482938]; (R)-adrenaline; (S)-naringenin [PMID 30153467]; (Z)-3-butylidenephthalide [PMID 16987298, 23770345]; (Z)-ligustilide [PMID 31765699]; 1'-acetoxychavicol acetate [PMID 15905586]; 1,1,1-Trichloro-2-(o-chlorophenyl)-2-(p-chlorophenyl)ethane [PMID 20206645, 33728745]; 1,2,5,6,9,10-hexabromocyclododecane [PMID 22179484, 22552626, 26804032]; 1,3-thiazolidine-2,4-dione [PMID 15916743]; 1,4-benzoquinone [PMID 35092719]; 1-methyltryptophan [PMID 35687267]; 1-nitropyrene [PMID 19041380]; 14-Deoxy-11,12-didehydroandrographolide [PMID 22101062]; 17beta-estradiol [PMID 8927716, 9049186, 9094091, 9705214, 11861973, 11896290 and 69 more]; 17beta-hydroxy-5alpha-androstan-3-one [PMID 15322241, 18275596, 26804032]; 2,2',4,4',5,5'-hexachlorobiphenyl [PMID 20394812]; 2,2',4,4'-Tetrabromodiphenyl ether [PMID 22233939, 26988655, 27291303, 33581290]; 2,3,7,8-tetrachlorodibenzodioxine [PMID 9705214, 14728982, 15322241, 15652763, 16039398, 16054898 and 17 more]; 2,4-Dihydroxybenzophenone [PMID 23328252].
CCND1 is affected by 2-(2-amino-3-methoxyphenyl)chromen-4-one [PMID 15867384, 18710790, 19801633, 20862710, 26219504, 27424123 and 3 more]; 2-Hydroxy-6-(8,11,14-pentadecatrienyl)benzoic acid [PMID 18349320]; 2-hydroxy-17beta-estradiol [PMID 23685341]; 2-hydroxyoleic acid [PMID 16027227]; 2-methoxy-17beta-estradiol [PMID 23967052]; 2-palmitoylglycerol [PMID 37199045]; 2-tert-butylhydroquinone [PMID 26878773]; 3',5'-cyclic AMP [PMID 21693435]; 3,3',5,5'-tetraiodothyroacetic acid [PMID 35151786]; 3,3',5-triiodo-L-thyronine [PMID 16021636, 20638743]; 3,3'-diindolylmethane [PMID 16051428, 22290291]; 3-aminobenzamide [PMID 15670817]; 3-methyladenine [PMID 36336208]; 4,4'-sulfonyldiphenol [PMID 28808208, 30684532]; 4-(N-nitrosomethylamino)-1-(3-pyridyl)butan-1-one [PMID 14600272, 15890375, 18805435, 22484513, 28321046, 30236600]; 4-hydroxy-17beta-estradiol [PMID 23685341, 31364906]; 4-hydroxy-TEMPO [PMID 26177467]; 4-hydroxyphenyl retinamide [PMID 16230421, 17387344]; 4-nitroquinoline N-oxide [PMID 20043093]; 4-nonylphenol [PMID 26804032]; 4-tert-octylphenol [PMID 24684733]; 5-Nitro-2-(3-phenylpropylamino)benzoic acid [PMID 21538933]; 5-aza-2'-deoxycytidine [PMID 17064661, 17417771, 19387464, 21040761, 22082530, 22534328 and 1 more]; 5-azacytidine [PMID 20823114]; 5-fluorouracil [PMID 15352031, 17982676, 18930000, 23941782, 31288002, 31587439].
CCND1 is affected by 6-bromoindirubin-3'-oxime [PMID 18624906]; 7,12-dimethyltetraphene [PMID 12376462, 22485181, 29663660, 33347680]; 9,10-anthraquinone [PMID 26915975]; Actein [PMID 14758092, 29969672]; Aeroplysinin 1 [PMID 27120392]; Antrocin [PMID 36565974]; Arsenic [PMID 15026472, 17306315, 19945496, 21514422, 25868784, 33047385 and 1 more]; Arsenic Trioxide [PMID 12480548, 12883267, 15073043, 17530438, 17617380, 18922899 and 21 more]; BMS-754807 [PMID 24986516]; Berbamine [PMID 19960011]; Boron [PMID 23462526]; Butylbenzyl phthalate [PMID 29864457, 30243731, 31016752, 35487445]; Butylparaben [PMID 23524099, 24481588]; CHIR 99021 [PMID 32005247, 34687144]; Ca ++ [PMID 24658506]; Cardanol [PMID 26694491]; Cassine [PMID 26616281]; Cirsimarin [PMID 35710092]; Cobimetinib [PMID 22084396]; Copper [PMID 20931265, 30911355]; DDE [PMID 20206645, 25386960]; DDT [PMID 8927716, 9049186, 23684557, 24968063]; Dasatinib [PMID 16740687, 20664932, 20682659, 32927276]; Destruxin B [PMID 22465936, 24434019]; Didymin [PMID 27899290].
CCND1 is affected by Dithiothreitol [PMID 17332266]; Docetaxel [PMID 21803027]; Evodiamine [PMID 15710601]; GW 4064 [PMID 31437187]; GW 9662 [PMID 22750490]; Glucose [PMID 23690508, 24064760, 27049278]; Glyphosate [PMID 24073338, 29890199, 31295307, 31751608]; Gold [PMID 27470402]; Indeno[1,2,3-cd]pyrene [PMID 35687267]; Isoangustone A [PMID 21429724]; KN-93 [PMID 15958590]; KU-55933 [PMID 20053781]; L-ascorbic acid [PMID 21919647]; L-cysteine [PMID 15890017]; L-glutamine [PMID 33781819]; L-mimosine [PMID 10530763, 10995875]; LGK974 [PMID 30205152]; LM-1685; LY294002 [PMID 14750165, 14757120, 15695173, 16412023, 17148679, 19661225 and 5 more]; Lactic Acid [PMID 36336208]; Licochalcone A [PMID 30055311]; Lysocellin [PMID 16525630]; ML-7 [PMID 18710790]; Magnolol [PMID 23274740, 31714653]; N(alpha)-methyl-L-tryptophan [PMID 31054353].
CCND1 is affected by N,N,N',N'-tetrakis(2-pyridylmethyl)ethylenediamine [PMID 12756304]; N-[2-(4-bromocinnamylamino)ethyl]isoquinoline-5-sulfonamide [PMID 22493441]; N-acetyl-L-cysteine [PMID 15173093, 15897899, 19409983, 21600978, 24355586, 24968063 and 3 more]; N-benzyloxycarbonyl-L-leucyl-L-leucyl-L-leucinal [PMID 15247282, 16051428, 16525630, 16965676, 18792914, 20394812 and 4 more]; N-methyl-4-phenylpyridinium [PMID 12710931, 15247282]; NMN zwitterion [PMID 32005247]; NS-398 [PMID 11504793, 29242151]; Neferine [PMID 31207222]; Nicotine [PMID 15574422, 15983034, 18448488, 18805435, 18835254, 20061081 and 4 more]; Nonylphenol [PMID 22552626, 27260121, 27366082, 33516137]; O-(chloroacetylcarbamoyl)fumagillol [PMID 15276080]; PD173074 [PMID 15377668]; PP2 [PMID 17186241]; PX-866 [PMID 27017931]; Panduratin A [PMID 16497706]; Pemetrexed [PMID 19351772]; Piplartine [PMID 19501152, 29109039, 35085581]; Resveratrol [PMID 9581680, 11481417, 11588890, 11895924, 12392819, 14750165 and 56 more]; Rosiglitazone [PMID 17077279, 20210794, 22684020]; SB 203580 [PMID 21712382, 23112108, 30801954, 32890875]; SC560 [PMID 17270149]; SM-164 [PMID 22241084]; Salinomycin [PMID 35914560]; Schizandrin A [PMID 32057180]; Selenium [PMID 19244175].
CCND1 is affected by Shikonin [PMID 16061028, 28684144]; Silver [PMID 28959546]; Siomycin A [PMID 27517622]; Tanshinone I [PMID 35304817]; Temsirolimus [PMID 16954435]; Tetrachlorobisphenol A [PMID 33582643, 36190352]; Thioctic Acid [PMID 21600978]; Thyroxine [PMID 31336132, 31883986]; Tomentosin [PMID 32227673]; Triptolide [PMID 12533674, 26990902]; Tryptanthrine [PMID 23500671]; Tylophorine [PMID 19284764]; U0126 [PMID 14757120, 15547725, 15930308, 18448488, 18512153, 19661225 and 8 more]; Vitamin E [PMID 19244175, 30935902]; Zinc deficiency [PMID 19071009, 19913001, 21600978]; acetone [PMID 12720008]; acetylleucyl-leucyl-norleucinal [PMID 11895924, 16024653]; acetylsalicylic acid [PMID 11313997, 11593435, 15489888, 16878161, 17357503, 19207549 and 3 more]; acid [PMID 18512153, 18840136]; acrylamide [PMID 20734998, 24508477, 33582169]; acrylonitrile [PMID 30236600, 33132245]; acteoside [PMID 17634406]; adenosine [PMID 34070360]; afimoxifene [PMID 15665275, 21233418]; aflatoxin B1 [PMID 14600272, 15890375, 20106945, 22100608, 23385219, 23630614 and 3 more].
CCND1 is affected by all-trans-acitretin [PMID 16610086]; all-trans-retinoic acid [PMID 11348869, 11595732, 15498508, 16024653, 16406622, 16565789 and 8 more]; all-trans-retinol [PMID 17219422, 17234770]; allose [PMID 18930000]; alpha-Zearalanol [PMID 22113133]; alpha-naphthoflavone [PMID 31364906]; alvespimycin [PMID 19440035]; alvocidib [PMID 9802881, 9829756, 10441105, 12517783, 12589031, 12734434 and 2 more]; amlodipine [PMID 17217918]; amodiaquine [PMID 24113242]; andrographolide [PMID 18619950, 23845849, 35917943]; anthra[1,9-cd]pyrazol-6(2H)-one [PMID 19801633, 27424123]; anthracene [PMID 28803881]; antroquinonol [PMID 19723512]; arecoline [PMID 30910432]; aristolochic acid A [PMID 33212167]; arotinoid acid [PMID 11348869, 16273314]; arsenite(3-) [PMID 18191166, 18197291, 19059425, 21040761, 28444938, 31616959 and 2 more]; atrazine [PMID 22378314, 34146662]; avermectin [PMID 33381906]; azadirachtin A [PMID 20429769]; bafilomycin A1 [PMID 33359579]; baicalein [PMID 19160421, 21457722, 22820424, 24560969, 36988316]; baicalin [PMID 19160421, 21457722]; benzamides [PMID 28321046].
CCND1 is affected by benzene [PMID 20850422]; benzo[a]pyrene [PMID 16120219, 16406622, 18656336, 19027820, 19770486, 19801633 and 14 more]; benzo[a]pyrene diol epoxide I [PMID 19150397, 19801633, 20018196]; benzoic acid [PMID 10403840, 26088127]; benzophenanthridine [PMID 23117580]; berberine [PMID 16505103, 33325633, 36822301]; beta-carotene [PMID 17651958, 26733226]; beta-hexachlorocyclohexane [PMID 17640349, 20206645]; beta-ionone [PMID 15450939, 31506784]; betalain [PMID 33522684]; betulinic acid [PMID 28254521, 33181113]; bicalutamide [PMID 28500234]; bilirubin IXalpha [PMID 20196124]; bis(2-ethylhexyl) phthalate [PMID 30543897, 30944277, 31163220, 36435455]; bisphenol A [PMID 19361625, 20678512, 21277958, 21826169, 22307313, 22552626 and 37 more]; bisphenol F [PMID 28808208, 30195206]; bortezomib [PMID 12893773, 15173093, 15781649, 24333736]; bosutinib [PMID 16489032, 22241084]; brassinolide [PMID 20833159]; brazilein [PMID 23948132]; brexpiprazole [PMID 37347510]; brilliant green [PMID 26177467]; bucladesine [PMID 22534328]; cadmium atom [PMID 24015267, 24236210, 25149082, 27071802, 28176351, 31646340 and 3 more]; cadmium dichloride [PMID 12167712, 15878868, 18636176, 20219890, 20459685, 20478370 and 11 more].
CCND1 is affected by calcidiol [PMID 21542014]; calcitriol [PMID 9783903, 10825140, 15955619, 17595320, 21542014, 35914560]; calyculin a [PMID 18790744]; cannabidiol [PMID 30007266, 30096889, 32992648, 34871667, 36810933]; capillarisin [PMID 24333736]; capsaicin [PMID 17505005, 19855437]; carbamazepine [PMID 16965676]; carbonyl cyanide p-trifluoromethoxyphenylhydrazone [PMID 16039398]; carboxy-PTIO [PMID 35985571]; caryophyllene [PMID 32359221]; celastrol [PMID 31715269]; celecoxib [PMID 15489888, 16060994, 17270149, 19846907]; chelator [PMID 30911355]; chloropicrin [PMID 26352163]; chlorpyrifos [PMID 33930485]; chromium(6+) [PMID 30690063]; ciglitazone [PMID 18162602]; cisplatin [PMID 19351772, 20195699, 21592546, 27514524, 31303961, 33520990 and 1 more]; clavulone II [PMID 15920677]; clofarabine [PMID 23146690]; clomiphene [PMID 26865669]; cobalt dichloride [PMID 16772336, 19320972, 19376846]; cobimetinib [PMID 22084396]; copper(II) sulfate [PMID 19549813]; cordycepin [PMID 33520990, 34070360].
CCND1 is affected by coumarin [PMID 32578917]; coumarins [PMID 25231984]; coumestrol [PMID 19800779]; crocidolite asbestos [PMID 15374964, 21570478]; crocin-1 [PMID 32886819]; crotonaldehyde [PMID 20471460]; cryptolepine [PMID 16120219]; crystal violet [PMID 26177467]; curcumin [PMID 15486348, 15489888, 16023083, 16219905, 16243823, 16959222 and 24 more]; cycloheximide [PMID 17606477, 18058799, 25923732]; cyclosporin A [PMID 19159671, 19224547, 24244623, 27989131, 29528074]; cyhalothrin [PMID 26877835]; cypermethrin [PMID 26877835]; cyprodinil [PMID 26344002]; dactolisib [PMID 23651616]; daidzein [PMID 17266178, 19800779]; deguelin [PMID 15960896, 17015749, 19861542, 21472727]; delta-tocotrienol [PMID 21453743]; depsipeptide [PMID 17064661]; desferrioxamine B [PMID 11468187]; dexamethasone [PMID 12971794, 14618091, 15489888, 17077316, 18097517, 20032058 and 2 more]; diallyl trisulfide [PMID 14693049, 19823037, 23430952, 24415872]; diazoxide [PMID 19052819]; dibenziodolium [PMID 28321046]; dibutyl phthalate [PMID 22179484, 35487445].
CCND1 is affected by diclofenac [PMID 15188006, 15489888, 19022234]; dieckol [PMID 33051972, 36683349]; diethyl maleate [PMID 11875189, 21161181, 25270620]; diethylstilbestrol [PMID 15890375, 21041162, 22113133, 26865669, 28960386]; digitoxin [PMID 34717917]; dimethylarsinous acid [PMID 19945496, 23487506]; dioscin [PMID 29990575, 33359023]; diosgenin [PMID 16331273]; dioxygen [PMID 17914565, 26516004, 32992648, 33181113, 36940862]; disodium selenite [PMID 16705456]; dorsomorphin [PMID 27188386]; doxorubicin [PMID 16036217, 20826841, 22751436, 25124555, 27806920, 29803840 and 1 more]; dronedarone [PMID 29616291]; dutasteride [PMID 17636412]; ellipticine [PMID 21843585]; embelin [PMID 24694877]; endosulfan [PMID 22677888]; entinostat [PMID 15059916, 26272509, 27188386]; eriocitrin [PMID 34724282]; eriodictyol [PMID 20438634]; erlotinib hydrochloride [PMID 19168569]; erythrosin B [PMID 8927716]; esculetin [PMID 21600278, 31313495]; estrogen [PMID 7559524, 10201372, 10318916, 10500157, 11230179, 11243864 and 11 more]; etacrynic acid [PMID 20011538].
CCND1 is affected by ethanol [PMID 12720008, 25460735, 29361514, 30319688]; ethidium [PMID 15897899]; etoposide [PMID 16120219]; everolimus [PMID 16033851]; farrerol [PMID 35833306]; fenhexamid [PMID 23052036, 23436777, 26344002, 33484789]; fenofibrate [PMID 16569247, 20520642, 29134746]; ferulic acid [PMID 15363954, 15486966]; fingolimod hydrochloride [PMID 29654831]; flame retardant [PMID 26808241]; flavanones [PMID 21616090]; fludioxonil [PMID 23052036, 23436777, 27539251]; fluoride salt [PMID 33982124]; fluorotelomer alcohol [PMID 30794351]; fluoxetine [PMID 18836303]; folic acid [PMID 16361273, 21867686, 25629700, 30020114, 36354958]; formaldehyde [PMID 28937961, 30236600]; formononetin [PMID 28414026]; fulvestrant [PMID 9705214, 19361625, 20179196, 20206645, 20208560, 20215421 and 20 more]; furazolidone [PMID 23112108, 26095818, 27996348]; galangin [PMID 25450235]; gamma-tocopherol [PMID 12368234, 31587439]; gefitinib [PMID 16740687, 17513607]; geldanamycin [PMID 15781649, 17959518, 24211270]; gemcitabine [PMID 16060994, 17039268].
CCND1 is affected by genistein [PMID 15829497, 15955619, 17051425, 17266178, 19800779, 21048042 and 6 more]; geraniol [PMID 15450939]; gingerol [PMID 18058799, 28249781]; glutathione [PMID 17640567]; glycitein [PMID 19800779]; glycyrrhizinic acid [PMID 35844403]; gold molecular entity [PMID 34973136]; guggulsterone [PMID 15322087, 17475222]; hesperetin [PMID 17927510]; hesperidin [PMID 34984768]; hexachlorobenzene [PMID 26219504, 28215542]; hexachlorophene [PMID 16735606]; hexanone [PMID 14757120]; hexestrol [PMID 26865669]; hydrogen chloride [PMID 15046208]; hydrogen peroxide [PMID 26482937, 27049278, 32949572]; hydroquinone [PMID 28886972, 33932074]; hydroxamic acid [PMID 26088127]; hydroxyurea [PMID 11468187]; hyperforin [PMID 32485087]; ibuprofen [PMID 15489888]; indole-3-methanol [PMID 15811958, 16082211]; indolin-2-one [PMID 10403840]; indometacin [PMID 11313997, 11504793, 11756231, 12606626, 15188006, 15489888 and 2 more]; isoflavones [PMID 18640131].
CCND1 is affected by isoprene [PMID 30236600]; isorhamnetin [PMID 22992727]; isosilybin A [PMID 18435416]; isotretinoin [PMID 16575387]; isovitexin 8-C-beta-glucoside [PMID 21803027, 29849451]; ivermectin [PMID 32959892]; juglone [PMID 31916655]; kaempferol [PMID 20438634]; kahweol [PMID 27424123, 30205135]; kurarinol [PMID 24997323]; lactacystin [PMID 18156803]; lamivudine [PMID 15784690]; lapatinib [PMID 15665275, 25221644, 32890875, 33396024]; lead diacetate [PMID 23370007]; leflunomide [PMID 28988120]; leptomycin B [PMID 27424123]; letrozole [PMID 16033851, 20054642]; lipopolysaccharide [PMID 36052886]; lithium chloride [PMID 16024653, 16076840, 17440966, 19196980, 19403565, 20074550 and 6 more]; lonafarnib [PMID 15090542]; lovastatin [PMID 18034278]; lutein [PMID 17718427]; lycopene [PMID 16565789, 17051425, 17337101]; maleate [PMID 21976531]; mancozeb [PMID 21375462].
CCND1 is affected by manumycin A [PMID 19409983]; masoprocol [PMID 11953870]; medroxyprogesterone acetate [PMID 22534328]; melatonin [PMID 21108658]; melittin [PMID 26189965]; memantine [PMID 29226720]; menadione [PMID 20044591, 31238027]; mestranol [PMID 26865669]; metformin [PMID 29226720, 29309887]; methotrexate [PMID 21678067]; methoxychlor [PMID 22307313, 22552626, 24835555]; methylarsonous acid [PMID 19945496, 20024957, 22015448]; methylisothiazolinone [PMID 31629900]; methylmercury chloride [PMID 23179753, 26272509, 27188386, 28001369, 33831500, 34328791]; methylparaben [PMID 24481588, 29360218, 31745603]; microcystin-LR [PMID 36115647, 36288207]; mifepristone [PMID 18097517]; momelotinib [PMID 27470402]; monobenzyl phthalate [PMID 35487445]; naphthalene [PMID 28803881]; naproxen [PMID 15489888]; naringin [PMID 18296682, 18951945, 24915843, 26482937]; nerolidol [PMID 35357761]; nicardipine [PMID 17217918]; nickel atom [PMID 23638002].
CCND1 is affected by nickel dichloride [PMID 17312168, 18792914]; niclosamide [PMID 19160421, 20215516, 24552774, 24736023, 26297436, 27338550 and 5 more]; nimesulide [PMID 20043093]; nonivamide [PMID 17332266, 37989449]; octreotide; okadaic acid [PMID 31115591]; oleanolic acid [PMID 20726234, 35690101]; oligomycin [PMID 15925326]; omethoate [PMID 31574243]; organotin compound [PMID 32525019]; oridonin [PMID 31594861]; orlistat [PMID 30667213, 32045588]; ouabain [PMID 28795476]; oxaliplatin [PMID 19147571]; ozone [PMID 22196529, 23033980, 32992648, 34911549]; paclitaxel [PMID 29309887, 36683349]; palbociclib [PMID 20473330, 22094256, 22751436, 22869556, 23708653, 24986516]; palmatine; palmitoyl glycerol [PMID 37466199]; paracetamol [PMID 12958197, 17202759, 18469330, 21420995, 29067470, 32045647 and 2 more]; paraquat [PMID 30205152]; parthenolide [PMID 21928377]; pelabresib [PMID 32927276]; penconazole [PMID 23811263]; perfluorohexanesulfonic acid [PMID 34843762].
CCND1 is affected by perfluorooctane-1-sulfonic acid [PMID 27153767, 32700164]; perfluorooctanoic acid [PMID 18467677, 19162173, 20118188, 25868421, 27153767, 29502166 and 5 more]; pevonedistat [PMID 24634471]; phenanthrene [PMID 28803881]; phenethyl caffeate [PMID 20420878, 24289642]; phenethyl isothiocyanate [PMID 26678675]; phenylbutazone [PMID 15489888]; phenytoin [PMID 14741686]; phorbol 13-acetate 12-myristate [PMID 15949478, 18922899, 20438634, 21375462, 24073338]; phosphatidylcholine(1+) [PMID 21695227]; pinosylvin [PMID 23333577]; pioglitazone [PMID 17077279, 26643070, 30031879]; piperine [PMID 30935902]; pirinixic acid [PMID 19710929]; piroxicam [PMID 21858171]; polyphenol [PMID 30529121]; potassium chromate [PMID 22714537]; probenecid [PMID 29158255]; progesterone [PMID 16888808, 16966611, 17170212, 18070364, 19847363, 20660070 and 1 more]; progestin [PMID 15862825]; promegestone [PMID 19609353]; propofol [PMID 28804952]; propylparaben [PMID 24481588]; prothioconazole [PMID 35048155]; pterostilbene [PMID 19549798, 20398797].
CCND1 is affected by pyrene [PMID 28803881]; pyrrolidine dithiocarbamate [PMID 31048002]; quercetin [PMID 9581680, 12469199, 12589822, 12888923, 14715546, 15309432 and 12 more]; quinacrine [PMID 28720477]; quinolone [PMID 27592390]; raloxifene hydrochloride [PMID 14699072, 19059307, 22965848, 26865669, 27017931]; reactive oxygen species [PMID 15173093]; regorafenib [PMID 30801954]; reparixin [PMID 33396024]; reserpine [PMID 19607803]; ribavirin [PMID 29112301, 33577917]; rigosertib [PMID 19198627, 21812421, 22524974, 25316768, 25472472]; rimonabant [PMID 16822929]; ritonavir [PMID 16551874, 21270666]; rotenone [PMID 15897899]; rottlerin [PMID 16959960]; rubitecan [PMID 21695227]; rucaparib [PMID 32927276]; ruxolitinib [PMID 30012499]; selenomethylselenocysteine [PMID 11396176, 18855134, 19276161]; seliciclib [PMID 21217777]; shikimic acid [PMID 31048002]; silibinin [PMID 16788158, 18435416, 25868784]; silicon dioxide [PMID 23806026, 34973136, 35288261]; simvastatin [PMID 17277159, 17428261, 20878096].
CCND1 is affected by sirolimus [PMID 7532117, 15753396, 15767555, 17121904, 19505958, 19661225 and 3 more]; sodium arsenite [PMID 11241755, 11559025, 11807808, 12634122, 14691202, 16283521 and 30 more]; sodium fluoride [PMID 31669217, 33982124]; sorafenib [PMID 16959960, 17178882, 17909054, 18512153, 18840136, 19001435 and 6 more]; spiro compound [PMID 25320076]; spiromesifen [PMID 36464354]; stattic [PMID 33396024]; sulforaphane [PMID 31838189]; sulindac [PMID 11504793, 11593435, 12584176, 15020200, 15489888, 17292881 and 1 more]; sulindac sulfide [PMID 14710233, 15188006, 15767558]; sulindac sulfone [PMID 12392815, 15188006]; syringic acid [PMID 33759321]; syringin [PMID 35580997]; tamibarotene [PMID 15498508]; tamoxifen [PMID 12602925, 14699072, 15489888, 16202921, 17186241, 17876043 and 15 more]; tanespimycin [PMID 17121904, 17157164]; taurocholic acid [PMID 18512153, 18840136]; temozolomide [PMID 15930307, 23522185, 31758290]; testosterone [PMID 33728745]; tetracaine [PMID 34822839]; thalidomide [PMID 20525221]; thapsigargin [PMID 17332266, 22378314]; thimerosal [PMID 27188386]; thioridazine [PMID 21035837]; thiosemicarbazone [PMID 20931265].
CCND1 is affected by thiostrepton [PMID 22321511]; thymoquinone [PMID 24289642, 31433961, 32112862, 34605108, 34627931]; tipifarnib [PMID 17876043]; titanium dioxide [PMID 23825117]; tocopherol [PMID 12504091]; tofacitinib [PMID 26300391]; toxoflavin [PMID 14749129]; trichloroethene [PMID 34233590]; trichostatin A [PMID 15179185, 17431121, 18538736, 23770000, 24935251, 26272509 and 1 more]; triclosan [PMID 24684733, 24835555, 30238133, 30510588]; troglitazone [PMID 11834241, 12595159, 12680223, 15610522, 17143939, 17409431 and 7 more]; tunicamycin [PMID 22378314, 29453283]; tyrphostin AG 1478 [PMID 29974605]; umbelliferone [PMID 11679177]; urea [PMID 10403840]; urethane; ursodeoxycholic acid [PMID 17431217, 17461466]; ursolic acid [PMID 24566423, 24802810]; usnic acid [PMID 27369375]; valproic acid [PMID 19101580, 19351772, 21427059, 25716160, 28853863, 29154799 and 1 more]; vemurafenib [PMID 27087167]; vorinostat [PMID 12893773, 15173093, 16377638, 17218635, 17417771, 17431121 and 5 more]; withaferin A [PMID 20438634]; wogonin [PMID 21457722, 23872260]; wortmannin [PMID 19801633, 28321046, 33582643, 36190352].
CCND1 is affected by xanthohumol [PMID 26297991, 27317025]; zebularine [PMID 19459041]; zerumbone [PMID 16007145]; zidovudine [PMID 15784690]; zinc sulfate [PMID 12756304, 17074742]; zoledronic acid [PMID 16621245, 24714768].
CCND1 is in a complex with AHR; AR; BRD4; CDK4 [PMID 7903056, 8930396, 9447971, 9467962, 14681455, 15735718]; CDK6 [PMID 8930396, 9447971, 14681455]; CDK9; CDKN1A [PMID 7903056, 9467962]; CDKN1B; CDKN2A; CTNNB1; ESR1; ESR2; FOS; JUN; NCOR2; NOTCH1; STAT3; TCF7L2.